TRADD (TNFRSF1A associated via death domain)
Homo sapiens, CollecTRI2

Regulator class: candidate transcription cofactor
Content: signed links from curated resources and from text mining of abstracts (ExTRI2); counts in brackets are statements of an increase or a decrease

Activated targets (16):
- RBM8A (RNA binding motif protein 8A): ExTRI2; PMID 23817415
- IL1A (interleukin 1 alpha): ExTRI2; PMID 25197060
- CFLAR (CASP8 and FADD like apoptosis regulator): ExTRI2; PMID 10753878
- MAPK8 (mitogen-activated protein kinase 8): ExTRI2 (3 up, 0 down); PMID 9882303, 22759955
- CCND1 (cyclin D1): ExTRI2; PMID 15710601
- RHOA (ras homolog family member A): ExTRI2; PMID 16982613
- ICAM1 (intercellular adhesion molecule 1): ExTRI2 (2 up, 0 down); PMID 15322249, 15710601
- ABCB1 (ATP binding cassette subfamily B member 1): ExTRI2; PMID 15710601
- MYC (MYC proto-oncogene, bHLH transcription factor): ExTRI2; PMID 15710601
- RIPK3 (receptor interacting serine/threonine kinase 3): ExTRI2; PMID 32072232
- SMPD1 (sphingomyelin phosphodiesterase 1): ExTRI2 (6 up, 0 down); PMID 9488730, 9620659
- MAPK1 (mitogen-activated protein kinase 1): ExTRI2; PMID 22759955
- IFNB1 (interferon beta 1): ExTRI2; PMID 18439848
- FADD (Fas associated via death domain): ExTRI2; PMID 10753878
- MLKL (mixed lineage kinase domain like pseudokinase): ExTRI2; PMID 32072232
- IRF7 (interferon regulatory factor 7): ExTRI2; PMID 19017798

Repressed targets (4):
- MAP3K14 (mitogen-activated protein kinase kinase kinase 14): ExTRI2; PMID 34830347
- AR (androgen receptor): ExTRI2; PMID 19934328
- EPCAM (epithelial cell adhesion molecule): ExTRI2; PMID 11505407
- TRIP6 (thyroid hormone receptor interactor 6): ExTRI2; PMID 16380218

Targets with no sign in the literature, given a positive sign by the database's default rules (4):
- TNFRSF1A (TNF receptor superfamily member 1A): ExTRI2; PMID 8612133, 11112773, 16940186
- CXCL8 (C-X-C motif chemokine ligand 8): ExTRI2; PMID 36522309
- CASP8 (caspase 8): ExTRI2; PMID 26004742
- TRAF6 (TNF receptor associated factor 6): ExTRI2; PMID 11598011
